Model depicting targets of CHOP-dependent apoptosis
Transcription Factor C/EBP Homologous Protein in Health and Diseases. Yuan Yang, et al. Front Immunol. 2017;8:1612. PMC5712004, F3

Model depicting targets of CHOP-dependent apoptosis. During chronic ER stress, CHOP activation mediates pro-apoptosis signaling via numerous targets and pathways directly or indirectly. CHOP triggers the intrinsic apoptotic pathway through inhibition of BCL-2 and upregulation of BIM and PUMA, which regulate BAX–BAK-mediated mitochondrial outer membrane permeabilization. This leads to cytochrome c release and caspase cascade. CHOP also directly induces the expression of DR5-mediating extrinsic apoptotic pathway via FADD and caspase8-mediated cascade. In normal conditions, CHOP-dependent ERO1α induction oxidizes PDI to produce ROS that plays a critical role in apoptosis. The ERO1α–IP3R–Ca2+–CaMKII pathway, in addition to ROS, can trigger several apoptotic pathways, primarily the Ca2+-dependent mitochondrial apoptosis via PTP. GADD34 is a key target of CHOP and ATF4 and combines with PP1 to promote dephosphorylation of phospho-eIF2α. This event renews protein translation that promotes apoptosis in certain stress settings. Another target is TRB3 that prevent Akt phosphorylation in this apoptotic pathway. ATF5, downstream of CHOP, facilitates apoptosis through activation of some pro-apoptotic genes, such as NOXA. CHOP, C/EBP homologous protein; ER, endoplasmic reticulum; ATF, activating transcription factor; ROS, reactive oxygen species; DR5, death receptor 5; FADD, Fas-associated death domain; GADD34, growth arrest and DNA-damage-inducible protein 34; PP1, protein phosphatase 1; PDI, protein disulfide isomerase; CaMKII, Ca2+/calmodulin-dependent protein kinase II; TRB3, tribbles-related protein 3; ERO1α, ER oxidase 1α.

Candidate Homo sapiens genes, from OCR of the figure and alias matching: EIF2A, BAX, FADD
